A compound

[Properties]
Formula: C13H17F3N4O4
Exact mass: 350.1202
Mol weight: 350.2937

[Classification]
Pesticides > Pesticides > Herbicides > Dinitroaniline herbicides

Name of this compound: Prodiamine
KEGG compound C18884

[Cross-references]
CAS: 29091-21-2
PubChem: 124489556
ChEBI: 82032
